Pathway figure: Cyclization step of oxidosqualene in yeasts, mammals, and plants
Paper: Dual biosynthetic pathways to phytosterol via cycloartenol and lanosterol in Arabidopsis. Kiyoshi Ohyama, et al. Proc Natl Acad Sci U S A. 2009 Jan 20;106(3):725-730. PMC2621255, F1

Caption: Cyclization step of oxidosqualene in yeasts, mammals, and plants. Recently, lanosterol synthase genes were identified from several plants, Arabidopsis thaliana, Panax ginseng, and Lotus japonica (–). However, no clear data confirm the existence of that biosynthetic pathway of phytosterol via lanosterol in the plant kingdom. CAS, cycloartenol synthase; LAS, lanosterol synthase.
